MNXR203598: reaction in the MetaNetX namespace

Reaction: a 3-lyso-sn-glycero-1-phospho-(3'-acyl-1'-sn-glycerol) + a 1-acyl-sn-glycerol = a 3-acyl-sn-glycero-1-phospho-(3'-acyl-1'-sn-glycerol) + glycerol
Not balanced or not checked.
Compounds:
- a 3-lyso-sn-glycero-1-phospho-(3'-acyl-1'-sn-glycerol) (MNXM1561473; chebi:232393), C7H13O9P*, charge -1, SMILES [*]C(=O)OC[C@H](O)COP(=O)([O-])OC[C@H](O)CO
- a 1-acyl-sn-glycerol (MNXM733606; chebi:64683), C4H7O4*, charge 0, SMILES [*]C(=O)OC[C@@H](O)CO
- a 3-acyl-sn-glycero-1-phospho-(3'-acyl-1'-sn-glycerol) (MNXM35998; chebi:77717), C8H12O10P*2, charge -1, SMILES [*]C(=O)OC[C@H](O)COP(=O)([O-])OC[C@@H](O)COC([*])=O
- glycerol (MNXM89612; chebi:17754), C3H8O3, charge 0, SMILES OCC(O)CO

The same reaction in each source database:
- Rhea 82563: an (R,S)-glycero-3-phospho-(3'-acyl-1'-glycerol) + a 1-acyl-sn-glycerol = a 3-acyl-sn-glycero-1-phospho-(3'-acyl-1'-sn-glycerol) + glycerol
